MNXR149854: 3'-phosphoadenylyl-sulfate:glycochenodeoxycholate 7-sulfotransferase

Reaction: adenosine 3',5'-bisphosphate (MNXM1103458) + H(+) (MNXM1) + glycochenodeoxycholate 7-sulfate (MNXM4600) = 3'-phosphoadenylyl sulfate (MNXM1104555) + glycochenodeoxycholate (MNXM732862)
Mass and charge balanced.
Compounds:
- adenosine 3',5'-bisphosphate (MNXM1103458; chebi:58343), C10H11N5O10P2, charge -4, SMILES NC1=NC=NC2=C1N=CN2[C@@H]1O[C@H](COP(=O)([O-])[O-])[C@@H](OP(=O)([O-])[O-])[C@H]1O
- H(+) (MNXM1; mnx:PROTON), H, charge 1, SMILES [H+]
- glycochenodeoxycholate 7-sulfate (MNXM4600; chebi:58877), C26H41NO8S, charge -2, SMILES C[C@H](CCC(=O)NCC(=O)[O-])[C@H]1CC[C@H]2[C@@H]3[C@H](OS(=O)(=O)[O-])C[C@@H]4C[C@H](O)CC[C@]4(C)[C@H]3CC[C@]12C
- 3'-phosphoadenylyl sulfate (MNXM1104555; chebi:58339), C10H11N5O13P2S, charge -4, SMILES NC1=NC=NC2=C1N=CN2[C@@H]1O[C@H](COP(=O)([O-])OS(=O)(=O)[O-])[C@@H](OP(=O)([O-])[O-])[C@H]1O
- glycochenodeoxycholate (MNXM732862; chebi:36252), C26H42NO5, charge -1, SMILES C[C@H](CCC(=O)NCC(=O)[O-])[C@H]1CC[C@H]2[C@@H]3[C@H](O)C[C@@H]4C[C@H](O)CC[C@]4(C)[C@H]3CC[C@]12C
EC numbers: 2.8.2.34 (glycochenodeoxycholate sulfotransferase)

The same reaction in each source database:
- KEGG R07289 (3'-phosphoadenylyl-sulfate:glycochenodeoxycholate 7-sulfotransferase): 3'-Phosphoadenylyl sulfate + Glycochenodeoxycholate <=> Adenosine 3',5'-bisphosphate + Glycochenodeoxycholate 7-sulfate
- MetaCyc 2.8.2.34-RXN: 3'-phosphoadenylyl-sulfate + glycochenodeoxycholate => adenosine 3',5'-bisphosphate + glycochenodeoxycholate 7-sulfate + H+
- Rhea 17689: glycochenodeoxycholate + 3'-phosphoadenylyl sulfate = glycochenodeoxycholate 7-sulfate + adenosine 3',5'-bisphosphate + H(+)
- ModelSEED rxn05043 (3'-phosphoadenylyl-sulfate:glycochenodeoxycholate 7-sulfotransferase; BAST; R07289; bile acid:3'-phosphoadenosine-5'-phosphosulfate sulfotransferase; bile acid:PAPS:sulfotransferase; glycochenodeoxycholate sulfotransferase): 3-phosphoadenylylsulfate + Glycochenodeoxycholate = Adenosine 3-5-bisphosphate + H+ + Glycochenodeoxycholate 7-sulfate
- ModelSEED rxn39804 (3'-phosphoadenylyl-sulfate:glycochenodeoxycholate 7-sulfotransferase): 3-phosphoadenylylsulfate + Chenodeoxyglycocholate = Adenosine 3-5-bisphosphate + H+ + Glycochenodeoxycholate 7-sulfate
